Organism: Homo sapiens

Regulation collected from pathway and interaction resources:
- MAPK1 (Mitogen-activated protein kinase 1) acts on [this gene product] [PhosphoSite, SIGNOR, iPTMnet; PMID 12509440, 27901058]
- STK33 (Serine/threonine-protein kinase 33) activates [this gene product] [SIGNOR; PMID 37146716]
- AR (Androgen receptor) regulates transcription of [this gene product] [HTRIdb; PMID 20610535]
- FOXP3 (Forkhead box protein P3) regulates transcription of [this gene product] [HTRIdb; PMID 20554955]
- Phosphorylation at Thr265 by MAPK1 [PhosphoSite, SIGNOR; PMID 27901058]
- Binding partners, no direction known: AKAP3 [HPRD, Lit-BM-17; PMID 12606363]; PRKAR1A [HINT, HPRD, Lit-BM-17; PMID 12606363, 9852104]

Intercellular roles and location: intracellular

Target: AKAP4
Identifier: Q5JQC9
Protein name: A-kinase anchor protein 4